4-(5-benzo(1,3)dioxol-5-yl-4-pyridin-2-yl-1H-imidazol-2-yl)benzamide (part 38 of 119)
Homo sapiens, Comparative Toxicogenomics Database, MeSH C459179

- [LDN 193189 co-treated with 4-(5-benzo(1,3)dioxol-5-yl-4-pyridin-2-yl-1H-imidazol-2-yl)benzamide co-treated with FGF2 protein] results in decreased expression of PODXL protein (PMID 37664457)
- [LDN 193189 co-treated with 4-(5-benzo(1,3)dioxol-5-yl-4-pyridin-2-yl-1H-imidazol-2-yl)benzamide co-treated with FGF2 protein] results in decreased expression of POLDIP2 protein (PMID 37664457)
- [LDN 193189 co-treated with 4-(5-benzo(1,3)dioxol-5-yl-4-pyridin-2-yl-1H-imidazol-2-yl)benzamide co-treated with FGF2 protein] results in decreased expression of POLDIP3 protein (PMID 37664457)
- [LDN 193189 co-treated with 4-(5-benzo(1,3)dioxol-5-yl-4-pyridin-2-yl-1H-imidazol-2-yl)benzamide co-treated with FGF2 protein] results in decreased expression of POLR1C protein (PMID 37664457)
- [LDN 193189 co-treated with 4-(5-benzo(1,3)dioxol-5-yl-4-pyridin-2-yl-1H-imidazol-2-yl)benzamide co-treated with FGF2 protein] results in decreased expression of POLR2H protein (PMID 37664457)
- [LDN 193189 co-treated with 4-(5-benzo(1,3)dioxol-5-yl-4-pyridin-2-yl-1H-imidazol-2-yl)benzamide co-treated with FGF2 protein] results in decreased expression of POU5F1 mRNA (PMID 37664457)
- [LDN 193189 co-treated with 4-(5-benzo(1,3)dioxol-5-yl-4-pyridin-2-yl-1H-imidazol-2-yl)benzamide co-treated with FGF2 protein] results in decreased expression of PPIB protein (PMID 37664457)
- [LDN 193189 co-treated with 4-(5-benzo(1,3)dioxol-5-yl-4-pyridin-2-yl-1H-imidazol-2-yl)benzamide co-treated with FGF2 protein] results in decreased expression of PPM1B protein (PMID 37664457)
- [LDN 193189 co-treated with 4-(5-benzo(1,3)dioxol-5-yl-4-pyridin-2-yl-1H-imidazol-2-yl)benzamide co-treated with FGF2 protein] results in decreased expression of PPM1G protein (PMID 37664457)
- [LDN 193189 co-treated with 4-(5-benzo(1,3)dioxol-5-yl-4-pyridin-2-yl-1H-imidazol-2-yl)benzamide co-treated with FGF2 protein] results in decreased expression of PPP1CC protein (PMID 37664457)
- [LDN 193189 co-treated with 4-(5-benzo(1,3)dioxol-5-yl-4-pyridin-2-yl-1H-imidazol-2-yl)benzamide co-treated with FGF2 protein] results in decreased expression of PPT1 protein (PMID 37664457)
- [LDN 193189 co-treated with 4-(5-benzo(1,3)dioxol-5-yl-4-pyridin-2-yl-1H-imidazol-2-yl)benzamide co-treated with FGF2 protein] results in decreased expression of PRDX1 protein (PMID 37664457)
- [LDN 193189 co-treated with 4-(5-benzo(1,3)dioxol-5-yl-4-pyridin-2-yl-1H-imidazol-2-yl)benzamide co-treated with FGF2 protein] results in decreased expression of PRIM2 protein (PMID 37664457)
- [LDN 193189 co-treated with 4-(5-benzo(1,3)dioxol-5-yl-4-pyridin-2-yl-1H-imidazol-2-yl)benzamide co-treated with FGF2 protein] results in decreased expression of PRRC2C protein (PMID 37664457)
- [LDN 193189 co-treated with 4-(5-benzo(1,3)dioxol-5-yl-4-pyridin-2-yl-1H-imidazol-2-yl)benzamide co-treated with FGF2 protein] results in decreased expression of PSIP1 protein (PMID 37664457)
- [LDN 193189 co-treated with 4-(5-benzo(1,3)dioxol-5-yl-4-pyridin-2-yl-1H-imidazol-2-yl)benzamide co-treated with FGF2 protein] results in decreased expression of PSMD5 protein (PMID 37664457)
- [LDN 193189 co-treated with 4-(5-benzo(1,3)dioxol-5-yl-4-pyridin-2-yl-1H-imidazol-2-yl)benzamide co-treated with FGF2 protein] results in decreased expression of PSME3 protein (PMID 37664457)
- [LDN 193189 co-treated with 4-(5-benzo(1,3)dioxol-5-yl-4-pyridin-2-yl-1H-imidazol-2-yl)benzamide co-treated with FGF2 protein] results in decreased expression of PSPH protein (PMID 37664457)
- [LDN 193189 co-treated with 4-(5-benzo(1,3)dioxol-5-yl-4-pyridin-2-yl-1H-imidazol-2-yl)benzamide co-treated with FGF2 protein] results in decreased expression of PTBP1 protein (PMID 37664457)
- [LDN 193189 co-treated with 4-(5-benzo(1,3)dioxol-5-yl-4-pyridin-2-yl-1H-imidazol-2-yl)benzamide co-treated with FGF2 protein] results in decreased expression of PTCD3 protein (PMID 37664457)
- [LDN 193189 co-treated with 4-(5-benzo(1,3)dioxol-5-yl-4-pyridin-2-yl-1H-imidazol-2-yl)benzamide co-treated with FGF2 protein] results in decreased expression of PTMA protein (PMID 37664457)
- [LDN 193189 co-treated with 4-(5-benzo(1,3)dioxol-5-yl-4-pyridin-2-yl-1H-imidazol-2-yl)benzamide co-treated with FGF2 protein] results in decreased expression of PUS7 protein (PMID 37664457)
- [LDN 193189 co-treated with 4-(5-benzo(1,3)dioxol-5-yl-4-pyridin-2-yl-1H-imidazol-2-yl)benzamide co-treated with FGF2 protein] results in decreased expression of PWP2 protein (PMID 37664457)
- [LDN 193189 co-treated with 4-(5-benzo(1,3)dioxol-5-yl-4-pyridin-2-yl-1H-imidazol-2-yl)benzamide co-treated with FGF2 protein] results in decreased expression of PXN protein (PMID 37664457)
- [LDN 193189 co-treated with 4-(5-benzo(1,3)dioxol-5-yl-4-pyridin-2-yl-1H-imidazol-2-yl)benzamide co-treated with FGF2 protein] results in decreased expression of PYCR1 protein (PMID 37664457)
- [LDN 193189 co-treated with 4-(5-benzo(1,3)dioxol-5-yl-4-pyridin-2-yl-1H-imidazol-2-yl)benzamide co-treated with FGF2 protein] results in decreased expression of PYCR2 protein (PMID 37664457)
- [LDN 193189 co-treated with 4-(5-benzo(1,3)dioxol-5-yl-4-pyridin-2-yl-1H-imidazol-2-yl)benzamide co-treated with FGF2 protein] results in decreased expression of RAB34 protein (PMID 37664457)
- [LDN 193189 co-treated with 4-(5-benzo(1,3)dioxol-5-yl-4-pyridin-2-yl-1H-imidazol-2-yl)benzamide co-treated with FGF2 protein] results in decreased expression of RACK1 protein (PMID 37664457)
- [LDN 193189 co-treated with 4-(5-benzo(1,3)dioxol-5-yl-4-pyridin-2-yl-1H-imidazol-2-yl)benzamide co-treated with FGF2 protein] results in decreased expression of RANGAP1 protein (PMID 37664457)
- [LDN 193189 co-treated with 4-(5-benzo(1,3)dioxol-5-yl-4-pyridin-2-yl-1H-imidazol-2-yl)benzamide co-treated with FGF2 protein] results in decreased expression of RBBP5 protein (PMID 37664457)
- [LDN 193189 co-treated with 4-(5-benzo(1,3)dioxol-5-yl-4-pyridin-2-yl-1H-imidazol-2-yl)benzamide co-treated with FGF2 protein] results in decreased expression of RBPMS2 protein (PMID 37664457)
- [LDN 193189 co-treated with 4-(5-benzo(1,3)dioxol-5-yl-4-pyridin-2-yl-1H-imidazol-2-yl)benzamide co-treated with FGF2 protein] results in decreased expression of RBPMS protein (PMID 37664457)
- [LDN 193189 co-treated with 4-(5-benzo(1,3)dioxol-5-yl-4-pyridin-2-yl-1H-imidazol-2-yl)benzamide co-treated with FGF2 protein] results in decreased expression of RCC2 protein (PMID 37664457)
- [LDN 193189 co-treated with 4-(5-benzo(1,3)dioxol-5-yl-4-pyridin-2-yl-1H-imidazol-2-yl)benzamide co-treated with FGF2 protein] results in decreased expression of RDH11 protein (PMID 37664457)
- [LDN 193189 co-treated with 4-(5-benzo(1,3)dioxol-5-yl-4-pyridin-2-yl-1H-imidazol-2-yl)benzamide co-treated with FGF2 protein] results in decreased expression of REXO2 protein (PMID 37664457)
- [LDN 193189 co-treated with 4-(5-benzo(1,3)dioxol-5-yl-4-pyridin-2-yl-1H-imidazol-2-yl)benzamide co-treated with FGF2 protein] results in decreased expression of RIF1 protein (PMID 37664457)
- [LDN 193189 co-treated with 4-(5-benzo(1,3)dioxol-5-yl-4-pyridin-2-yl-1H-imidazol-2-yl)benzamide co-treated with FGF2 protein] results in decreased expression of RNF114 protein (PMID 37664457)
- [LDN 193189 co-treated with 4-(5-benzo(1,3)dioxol-5-yl-4-pyridin-2-yl-1H-imidazol-2-yl)benzamide co-treated with FGF2 protein] results in decreased expression of RPL10A protein (PMID 37664457)
- [LDN 193189 co-treated with 4-(5-benzo(1,3)dioxol-5-yl-4-pyridin-2-yl-1H-imidazol-2-yl)benzamide co-treated with FGF2 protein] results in decreased expression of RPL11 protein (PMID 37664457)
- [LDN 193189 co-treated with 4-(5-benzo(1,3)dioxol-5-yl-4-pyridin-2-yl-1H-imidazol-2-yl)benzamide co-treated with FGF2 protein] results in decreased expression of RPL12 protein (PMID 37664457)
- [LDN 193189 co-treated with 4-(5-benzo(1,3)dioxol-5-yl-4-pyridin-2-yl-1H-imidazol-2-yl)benzamide co-treated with FGF2 protein] results in decreased expression of RPL13 protein (PMID 37664457)
- [LDN 193189 co-treated with 4-(5-benzo(1,3)dioxol-5-yl-4-pyridin-2-yl-1H-imidazol-2-yl)benzamide co-treated with FGF2 protein] results in decreased expression of RPL14 protein (PMID 37664457)
- [LDN 193189 co-treated with 4-(5-benzo(1,3)dioxol-5-yl-4-pyridin-2-yl-1H-imidazol-2-yl)benzamide co-treated with FGF2 protein] results in decreased expression of RPL15 protein (PMID 37664457)
- [LDN 193189 co-treated with 4-(5-benzo(1,3)dioxol-5-yl-4-pyridin-2-yl-1H-imidazol-2-yl)benzamide co-treated with FGF2 protein] results in decreased expression of RPL17 protein (PMID 37664457)
- [LDN 193189 co-treated with 4-(5-benzo(1,3)dioxol-5-yl-4-pyridin-2-yl-1H-imidazol-2-yl)benzamide co-treated with FGF2 protein] results in decreased expression of RPL18A protein (PMID 37664457)
- [LDN 193189 co-treated with 4-(5-benzo(1,3)dioxol-5-yl-4-pyridin-2-yl-1H-imidazol-2-yl)benzamide co-treated with FGF2 protein] results in decreased expression of RPL18 protein (PMID 37664457)
- [LDN 193189 co-treated with 4-(5-benzo(1,3)dioxol-5-yl-4-pyridin-2-yl-1H-imidazol-2-yl)benzamide co-treated with FGF2 protein] results in decreased expression of RPL19 protein (PMID 37664457)
- [LDN 193189 co-treated with 4-(5-benzo(1,3)dioxol-5-yl-4-pyridin-2-yl-1H-imidazol-2-yl)benzamide co-treated with FGF2 protein] results in decreased expression of RPL21 protein (PMID 37664457)
- [LDN 193189 co-treated with 4-(5-benzo(1,3)dioxol-5-yl-4-pyridin-2-yl-1H-imidazol-2-yl)benzamide co-treated with FGF2 protein] results in decreased expression of RPL22 protein (PMID 37664457)
- [LDN 193189 co-treated with 4-(5-benzo(1,3)dioxol-5-yl-4-pyridin-2-yl-1H-imidazol-2-yl)benzamide co-treated with FGF2 protein] results in decreased expression of RPL23A protein (PMID 37664457)
- [LDN 193189 co-treated with 4-(5-benzo(1,3)dioxol-5-yl-4-pyridin-2-yl-1H-imidazol-2-yl)benzamide co-treated with FGF2 protein] results in decreased expression of RPL23 protein (PMID 37664457)
- [LDN 193189 co-treated with 4-(5-benzo(1,3)dioxol-5-yl-4-pyridin-2-yl-1H-imidazol-2-yl)benzamide co-treated with FGF2 protein] results in decreased expression of RPL24 protein (PMID 37664457)
- [LDN 193189 co-treated with 4-(5-benzo(1,3)dioxol-5-yl-4-pyridin-2-yl-1H-imidazol-2-yl)benzamide co-treated with FGF2 protein] results in decreased expression of RPL26 protein (PMID 37664457)
- [LDN 193189 co-treated with 4-(5-benzo(1,3)dioxol-5-yl-4-pyridin-2-yl-1H-imidazol-2-yl)benzamide co-treated with FGF2 protein] results in decreased expression of RPL27A protein (PMID 37664457)
- [LDN 193189 co-treated with 4-(5-benzo(1,3)dioxol-5-yl-4-pyridin-2-yl-1H-imidazol-2-yl)benzamide co-treated with FGF2 protein] results in decreased expression of RPL27 protein (PMID 37664457)
- [LDN 193189 co-treated with 4-(5-benzo(1,3)dioxol-5-yl-4-pyridin-2-yl-1H-imidazol-2-yl)benzamide co-treated with FGF2 protein] results in decreased expression of RPL28 protein (PMID 37664457)
- [LDN 193189 co-treated with 4-(5-benzo(1,3)dioxol-5-yl-4-pyridin-2-yl-1H-imidazol-2-yl)benzamide co-treated with FGF2 protein] results in decreased expression of RPL29 protein (PMID 37664457)
- [LDN 193189 co-treated with 4-(5-benzo(1,3)dioxol-5-yl-4-pyridin-2-yl-1H-imidazol-2-yl)benzamide co-treated with FGF2 protein] results in decreased expression of RPL30 protein (PMID 37664457)
- [LDN 193189 co-treated with 4-(5-benzo(1,3)dioxol-5-yl-4-pyridin-2-yl-1H-imidazol-2-yl)benzamide co-treated with FGF2 protein] results in decreased expression of RPL31 protein (PMID 37664457)
- [LDN 193189 co-treated with 4-(5-benzo(1,3)dioxol-5-yl-4-pyridin-2-yl-1H-imidazol-2-yl)benzamide co-treated with FGF2 protein] results in decreased expression of RPL32 protein (PMID 37664457)
- [LDN 193189 co-treated with 4-(5-benzo(1,3)dioxol-5-yl-4-pyridin-2-yl-1H-imidazol-2-yl)benzamide co-treated with FGF2 protein] results in decreased expression of RPL34 protein (PMID 37664457)
- [LDN 193189 co-treated with 4-(5-benzo(1,3)dioxol-5-yl-4-pyridin-2-yl-1H-imidazol-2-yl)benzamide co-treated with FGF2 protein] results in decreased expression of RPL35A protein (PMID 37664457)
- [LDN 193189 co-treated with 4-(5-benzo(1,3)dioxol-5-yl-4-pyridin-2-yl-1H-imidazol-2-yl)benzamide co-treated with FGF2 protein] results in decreased expression of RPL35 protein (PMID 37664457)
- [LDN 193189 co-treated with 4-(5-benzo(1,3)dioxol-5-yl-4-pyridin-2-yl-1H-imidazol-2-yl)benzamide co-treated with FGF2 protein] results in decreased expression of RPL36 protein (PMID 37664457)
- [LDN 193189 co-treated with 4-(5-benzo(1,3)dioxol-5-yl-4-pyridin-2-yl-1H-imidazol-2-yl)benzamide co-treated with FGF2 protein] results in decreased expression of RPL38 protein (PMID 37664457)
- [LDN 193189 co-treated with 4-(5-benzo(1,3)dioxol-5-yl-4-pyridin-2-yl-1H-imidazol-2-yl)benzamide co-treated with FGF2 protein] results in decreased expression of RPL4 protein (PMID 37664457)
- [LDN 193189 co-treated with 4-(5-benzo(1,3)dioxol-5-yl-4-pyridin-2-yl-1H-imidazol-2-yl)benzamide co-treated with FGF2 protein] results in decreased expression of RPL5 protein (PMID 37664457)
- [LDN 193189 co-treated with 4-(5-benzo(1,3)dioxol-5-yl-4-pyridin-2-yl-1H-imidazol-2-yl)benzamide co-treated with FGF2 protein] results in decreased expression of RPL6 protein (PMID 37664457)
- [LDN 193189 co-treated with 4-(5-benzo(1,3)dioxol-5-yl-4-pyridin-2-yl-1H-imidazol-2-yl)benzamide co-treated with FGF2 protein] results in decreased expression of RPL7A protein (PMID 37664457)
- [LDN 193189 co-treated with 4-(5-benzo(1,3)dioxol-5-yl-4-pyridin-2-yl-1H-imidazol-2-yl)benzamide co-treated with FGF2 protein] results in decreased expression of RPL7 protein (PMID 37664457)
- [LDN 193189 co-treated with 4-(5-benzo(1,3)dioxol-5-yl-4-pyridin-2-yl-1H-imidazol-2-yl)benzamide co-treated with FGF2 protein] results in decreased expression of RPL8 protein (PMID 37664457)
- [LDN 193189 co-treated with 4-(5-benzo(1,3)dioxol-5-yl-4-pyridin-2-yl-1H-imidazol-2-yl)benzamide co-treated with FGF2 protein] results in decreased expression of RPL9 protein (PMID 37664457)
- [LDN 193189 co-treated with 4-(5-benzo(1,3)dioxol-5-yl-4-pyridin-2-yl-1H-imidazol-2-yl)benzamide co-treated with FGF2 protein] results in decreased expression of RPLP1 protein (PMID 37664457)
- [LDN 193189 co-treated with 4-(5-benzo(1,3)dioxol-5-yl-4-pyridin-2-yl-1H-imidazol-2-yl)benzamide co-treated with FGF2 protein] results in decreased expression of RPLP2 protein (PMID 37664457)
- [LDN 193189 co-treated with 4-(5-benzo(1,3)dioxol-5-yl-4-pyridin-2-yl-1H-imidazol-2-yl)benzamide co-treated with FGF2 protein] results in decreased expression of RPS11 protein (PMID 37664457)
- [LDN 193189 co-treated with 4-(5-benzo(1,3)dioxol-5-yl-4-pyridin-2-yl-1H-imidazol-2-yl)benzamide co-treated with FGF2 protein] results in decreased expression of RPS12 protein (PMID 37664457)
- [LDN 193189 co-treated with 4-(5-benzo(1,3)dioxol-5-yl-4-pyridin-2-yl-1H-imidazol-2-yl)benzamide co-treated with FGF2 protein] results in decreased expression of RPS13 protein (PMID 37664457)
- [LDN 193189 co-treated with 4-(5-benzo(1,3)dioxol-5-yl-4-pyridin-2-yl-1H-imidazol-2-yl)benzamide co-treated with FGF2 protein] results in decreased expression of RPS14 protein (PMID 37664457)
- [LDN 193189 co-treated with 4-(5-benzo(1,3)dioxol-5-yl-4-pyridin-2-yl-1H-imidazol-2-yl)benzamide co-treated with FGF2 protein] results in decreased expression of RPS15A protein (PMID 37664457)
- [LDN 193189 co-treated with 4-(5-benzo(1,3)dioxol-5-yl-4-pyridin-2-yl-1H-imidazol-2-yl)benzamide co-treated with FGF2 protein] results in decreased expression of RPS15 protein (PMID 37664457)
- [LDN 193189 co-treated with 4-(5-benzo(1,3)dioxol-5-yl-4-pyridin-2-yl-1H-imidazol-2-yl)benzamide co-treated with FGF2 protein] results in decreased expression of RPS16 protein (PMID 37664457)
- [LDN 193189 co-treated with 4-(5-benzo(1,3)dioxol-5-yl-4-pyridin-2-yl-1H-imidazol-2-yl)benzamide co-treated with FGF2 protein] results in decreased expression of RPS17 protein (PMID 37664457)
- [LDN 193189 co-treated with 4-(5-benzo(1,3)dioxol-5-yl-4-pyridin-2-yl-1H-imidazol-2-yl)benzamide co-treated with FGF2 protein] results in decreased expression of RPS18 protein (PMID 37664457)
- [LDN 193189 co-treated with 4-(5-benzo(1,3)dioxol-5-yl-4-pyridin-2-yl-1H-imidazol-2-yl)benzamide co-treated with FGF2 protein] results in decreased expression of RPS19 protein (PMID 37664457)
- [LDN 193189 co-treated with 4-(5-benzo(1,3)dioxol-5-yl-4-pyridin-2-yl-1H-imidazol-2-yl)benzamide co-treated with FGF2 protein] results in decreased expression of RPS20 protein (PMID 37664457)
- [LDN 193189 co-treated with 4-(5-benzo(1,3)dioxol-5-yl-4-pyridin-2-yl-1H-imidazol-2-yl)benzamide co-treated with FGF2 protein] results in decreased expression of RPS21 protein (PMID 37664457)
- [LDN 193189 co-treated with 4-(5-benzo(1,3)dioxol-5-yl-4-pyridin-2-yl-1H-imidazol-2-yl)benzamide co-treated with FGF2 protein] results in decreased expression of RPS23 protein (PMID 37664457)
- [LDN 193189 co-treated with 4-(5-benzo(1,3)dioxol-5-yl-4-pyridin-2-yl-1H-imidazol-2-yl)benzamide co-treated with FGF2 protein] results in decreased expression of RPS24 protein (PMID 37664457)
- [LDN 193189 co-treated with 4-(5-benzo(1,3)dioxol-5-yl-4-pyridin-2-yl-1H-imidazol-2-yl)benzamide co-treated with FGF2 protein] results in decreased expression of RPS25 protein (PMID 37664457)
- [LDN 193189 co-treated with 4-(5-benzo(1,3)dioxol-5-yl-4-pyridin-2-yl-1H-imidazol-2-yl)benzamide co-treated with FGF2 protein] results in decreased expression of RPS27 protein (PMID 37664457)
- [LDN 193189 co-treated with 4-(5-benzo(1,3)dioxol-5-yl-4-pyridin-2-yl-1H-imidazol-2-yl)benzamide co-treated with FGF2 protein] results in decreased expression of RPS28 protein (PMID 37664457)
- [LDN 193189 co-treated with 4-(5-benzo(1,3)dioxol-5-yl-4-pyridin-2-yl-1H-imidazol-2-yl)benzamide co-treated with FGF2 protein] results in decreased expression of RPS29 protein (PMID 37664457)
- [LDN 193189 co-treated with 4-(5-benzo(1,3)dioxol-5-yl-4-pyridin-2-yl-1H-imidazol-2-yl)benzamide co-treated with FGF2 protein] results in decreased expression of RPS2 protein (PMID 37664457)
- [LDN 193189 co-treated with 4-(5-benzo(1,3)dioxol-5-yl-4-pyridin-2-yl-1H-imidazol-2-yl)benzamide co-treated with FGF2 protein] results in decreased expression of RPS3A protein (PMID 37664457)
- [LDN 193189 co-treated with 4-(5-benzo(1,3)dioxol-5-yl-4-pyridin-2-yl-1H-imidazol-2-yl)benzamide co-treated with FGF2 protein] results in decreased expression of RPS3 protein (PMID 37664457)
- [LDN 193189 co-treated with 4-(5-benzo(1,3)dioxol-5-yl-4-pyridin-2-yl-1H-imidazol-2-yl)benzamide co-treated with FGF2 protein] results in decreased expression of RPS4X protein (PMID 37664457)
- [LDN 193189 co-treated with 4-(5-benzo(1,3)dioxol-5-yl-4-pyridin-2-yl-1H-imidazol-2-yl)benzamide co-treated with FGF2 protein] results in decreased expression of RPS5 protein (PMID 37664457)
- [LDN 193189 co-treated with 4-(5-benzo(1,3)dioxol-5-yl-4-pyridin-2-yl-1H-imidazol-2-yl)benzamide co-treated with FGF2 protein] results in decreased expression of RPS6 protein (PMID 37664457)
- [LDN 193189 co-treated with 4-(5-benzo(1,3)dioxol-5-yl-4-pyridin-2-yl-1H-imidazol-2-yl)benzamide co-treated with FGF2 protein] results in decreased expression of RPS7 protein (PMID 37664457)
- [LDN 193189 co-treated with 4-(5-benzo(1,3)dioxol-5-yl-4-pyridin-2-yl-1H-imidazol-2-yl)benzamide co-treated with FGF2 protein] results in decreased expression of RPS8 protein (PMID 37664457)
- [LDN 193189 co-treated with 4-(5-benzo(1,3)dioxol-5-yl-4-pyridin-2-yl-1H-imidazol-2-yl)benzamide co-treated with FGF2 protein] results in decreased expression of RPS9 protein (PMID 37664457)
- [LDN 193189 co-treated with 4-(5-benzo(1,3)dioxol-5-yl-4-pyridin-2-yl-1H-imidazol-2-yl)benzamide co-treated with FGF2 protein] results in decreased expression of RPSA protein (PMID 37664457)
- [LDN 193189 co-treated with 4-(5-benzo(1,3)dioxol-5-yl-4-pyridin-2-yl-1H-imidazol-2-yl)benzamide co-treated with FGF2 protein] results in decreased expression of RRAS2 protein (PMID 37664457)
- [LDN 193189 co-treated with 4-(5-benzo(1,3)dioxol-5-yl-4-pyridin-2-yl-1H-imidazol-2-yl)benzamide co-treated with FGF2 protein] results in decreased expression of RRM2 protein (PMID 37664457)
- [LDN 193189 co-treated with 4-(5-benzo(1,3)dioxol-5-yl-4-pyridin-2-yl-1H-imidazol-2-yl)benzamide co-treated with FGF2 protein] results in decreased expression of RRP15 protein (PMID 37664457)
- [LDN 193189 co-treated with 4-(5-benzo(1,3)dioxol-5-yl-4-pyridin-2-yl-1H-imidazol-2-yl)benzamide co-treated with FGF2 protein] results in decreased expression of RRP1B protein (PMID 37664457)
- [LDN 193189 co-treated with 4-(5-benzo(1,3)dioxol-5-yl-4-pyridin-2-yl-1H-imidazol-2-yl)benzamide co-treated with FGF2 protein] results in decreased expression of RRP9 protein (PMID 37664457)
- [LDN 193189 co-treated with 4-(5-benzo(1,3)dioxol-5-yl-4-pyridin-2-yl-1H-imidazol-2-yl)benzamide co-treated with FGF2 protein] results in decreased expression of RRS1 protein (PMID 37664457)
- [LDN 193189 co-treated with 4-(5-benzo(1,3)dioxol-5-yl-4-pyridin-2-yl-1H-imidazol-2-yl)benzamide co-treated with FGF2 protein] results in decreased expression of RSL1D1 protein (PMID 37664457)
- [LDN 193189 co-treated with 4-(5-benzo(1,3)dioxol-5-yl-4-pyridin-2-yl-1H-imidazol-2-yl)benzamide co-treated with FGF2 protein] results in decreased expression of RTTN protein (PMID 37664457)
- [LDN 193189 co-treated with 4-(5-benzo(1,3)dioxol-5-yl-4-pyridin-2-yl-1H-imidazol-2-yl)benzamide co-treated with FGF2 protein] results in decreased expression of S100A10 protein (PMID 37664457)
- [LDN 193189 co-treated with 4-(5-benzo(1,3)dioxol-5-yl-4-pyridin-2-yl-1H-imidazol-2-yl)benzamide co-treated with FGF2 protein] results in decreased expression of S100A11 protein (PMID 37664457)
- [LDN 193189 co-treated with 4-(5-benzo(1,3)dioxol-5-yl-4-pyridin-2-yl-1H-imidazol-2-yl)benzamide co-treated with FGF2 protein] results in decreased expression of SACM1L protein (PMID 37664457)
- [LDN 193189 co-treated with 4-(5-benzo(1,3)dioxol-5-yl-4-pyridin-2-yl-1H-imidazol-2-yl)benzamide co-treated with FGF2 protein] results in decreased expression of SAFB2 protein (PMID 37664457)
- [LDN 193189 co-treated with 4-(5-benzo(1,3)dioxol-5-yl-4-pyridin-2-yl-1H-imidazol-2-yl)benzamide co-treated with FGF2 protein] results in decreased expression of SALL2 protein (PMID 37664457)
- [LDN 193189 co-treated with 4-(5-benzo(1,3)dioxol-5-yl-4-pyridin-2-yl-1H-imidazol-2-yl)benzamide co-treated with FGF2 protein] results in decreased expression of SALL4 protein (PMID 37664457)
- [LDN 193189 co-treated with 4-(5-benzo(1,3)dioxol-5-yl-4-pyridin-2-yl-1H-imidazol-2-yl)benzamide co-treated with FGF2 protein] results in decreased expression of SARS2 protein (PMID 37664457)
- [LDN 193189 co-treated with 4-(5-benzo(1,3)dioxol-5-yl-4-pyridin-2-yl-1H-imidazol-2-yl)benzamide co-treated with FGF2 protein] results in decreased expression of SCAMP3 protein (PMID 37664457)
- [LDN 193189 co-treated with 4-(5-benzo(1,3)dioxol-5-yl-4-pyridin-2-yl-1H-imidazol-2-yl)benzamide co-treated with FGF2 protein] results in decreased expression of SEC23B protein (PMID 37664457)
- [LDN 193189 co-treated with 4-(5-benzo(1,3)dioxol-5-yl-4-pyridin-2-yl-1H-imidazol-2-yl)benzamide co-treated with FGF2 protein] results in decreased expression of SEC61B protein (PMID 37664457)
- [LDN 193189 co-treated with 4-(5-benzo(1,3)dioxol-5-yl-4-pyridin-2-yl-1H-imidazol-2-yl)benzamide co-treated with FGF2 protein] results in decreased expression of SEPHS1 protein (PMID 37664457)
- [LDN 193189 co-treated with 4-(5-benzo(1,3)dioxol-5-yl-4-pyridin-2-yl-1H-imidazol-2-yl)benzamide co-treated with FGF2 protein] results in decreased expression of SEPTIN10 protein (PMID 37664457)
- [LDN 193189 co-treated with 4-(5-benzo(1,3)dioxol-5-yl-4-pyridin-2-yl-1H-imidazol-2-yl)benzamide co-treated with FGF2 protein] results in decreased expression of SERBP1 protein (PMID 37664457)
- [LDN 193189 co-treated with 4-(5-benzo(1,3)dioxol-5-yl-4-pyridin-2-yl-1H-imidazol-2-yl)benzamide co-treated with FGF2 protein] results in decreased expression of SERPINB9 protein (PMID 37664457)
- [LDN 193189 co-treated with 4-(5-benzo(1,3)dioxol-5-yl-4-pyridin-2-yl-1H-imidazol-2-yl)benzamide co-treated with FGF2 protein] results in decreased expression of SERPINH1 protein (PMID 37664457)
- [LDN 193189 co-treated with 4-(5-benzo(1,3)dioxol-5-yl-4-pyridin-2-yl-1H-imidazol-2-yl)benzamide co-treated with FGF2 protein] results in decreased expression of SHMT2 protein (PMID 37664457)
- [LDN 193189 co-treated with 4-(5-benzo(1,3)dioxol-5-yl-4-pyridin-2-yl-1H-imidazol-2-yl)benzamide co-treated with FGF2 protein] results in decreased expression of SIRT1 protein (PMID 37664457)
- [LDN 193189 co-treated with 4-(5-benzo(1,3)dioxol-5-yl-4-pyridin-2-yl-1H-imidazol-2-yl)benzamide co-treated with FGF2 protein] results in decreased expression of SLC16A1 protein (PMID 37664457)
- [LDN 193189 co-treated with 4-(5-benzo(1,3)dioxol-5-yl-4-pyridin-2-yl-1H-imidazol-2-yl)benzamide co-treated with FGF2 protein] results in decreased expression of SLC1A5 protein (PMID 37664457)
- [LDN 193189 co-treated with 4-(5-benzo(1,3)dioxol-5-yl-4-pyridin-2-yl-1H-imidazol-2-yl)benzamide co-treated with FGF2 protein] results in decreased expression of SLC25A4 protein (PMID 37664457)
- [LDN 193189 co-treated with 4-(5-benzo(1,3)dioxol-5-yl-4-pyridin-2-yl-1H-imidazol-2-yl)benzamide co-treated with FGF2 protein] results in decreased expression of SLC25A6 protein (PMID 37664457)
- [LDN 193189 co-treated with 4-(5-benzo(1,3)dioxol-5-yl-4-pyridin-2-yl-1H-imidazol-2-yl)benzamide co-treated with FGF2 protein] results in decreased expression of SLC2A1 protein (PMID 37664457)
- [LDN 193189 co-treated with 4-(5-benzo(1,3)dioxol-5-yl-4-pyridin-2-yl-1H-imidazol-2-yl)benzamide co-treated with FGF2 protein] results in decreased expression of SLC38A2 protein (PMID 37664457)
- [LDN 193189 co-treated with 4-(5-benzo(1,3)dioxol-5-yl-4-pyridin-2-yl-1H-imidazol-2-yl)benzamide co-treated with FGF2 protein] results in decreased expression of SLC3A2 protein (PMID 37664457)
- [LDN 193189 co-treated with 4-(5-benzo(1,3)dioxol-5-yl-4-pyridin-2-yl-1H-imidazol-2-yl)benzamide co-treated with FGF2 protein] results in decreased expression of SLC5A6 protein (PMID 37664457)
- [LDN 193189 co-treated with 4-(5-benzo(1,3)dioxol-5-yl-4-pyridin-2-yl-1H-imidazol-2-yl)benzamide co-treated with FGF2 protein] results in decreased expression of SLC7A3 protein (PMID 37664457)
- [LDN 193189 co-treated with 4-(5-benzo(1,3)dioxol-5-yl-4-pyridin-2-yl-1H-imidazol-2-yl)benzamide co-treated with FGF2 protein] results in decreased expression of SLIRP protein (PMID 37664457)
- [LDN 193189 co-treated with 4-(5-benzo(1,3)dioxol-5-yl-4-pyridin-2-yl-1H-imidazol-2-yl)benzamide co-treated with FGF2 protein] results in decreased expression of SLTM protein (PMID 37664457)
- [LDN 193189 co-treated with 4-(5-benzo(1,3)dioxol-5-yl-4-pyridin-2-yl-1H-imidazol-2-yl)benzamide co-treated with FGF2 protein] results in decreased expression of SNAP23 protein (PMID 37664457)
- [LDN 193189 co-treated with 4-(5-benzo(1,3)dioxol-5-yl-4-pyridin-2-yl-1H-imidazol-2-yl)benzamide co-treated with FGF2 protein] results in decreased expression of SND1 protein (PMID 37664457)
- [LDN 193189 co-treated with 4-(5-benzo(1,3)dioxol-5-yl-4-pyridin-2-yl-1H-imidazol-2-yl)benzamide co-treated with FGF2 protein] results in decreased expression of SNRPD1 protein (PMID 37664457)
- [LDN 193189 co-treated with 4-(5-benzo(1,3)dioxol-5-yl-4-pyridin-2-yl-1H-imidazol-2-yl)benzamide co-treated with FGF2 protein] results in decreased expression of SNU13 protein (PMID 37664457)
- [LDN 193189 co-treated with 4-(5-benzo(1,3)dioxol-5-yl-4-pyridin-2-yl-1H-imidazol-2-yl)benzamide co-treated with FGF2 protein] results in decreased expression of SPART protein (PMID 37664457)
- [LDN 193189 co-treated with 4-(5-benzo(1,3)dioxol-5-yl-4-pyridin-2-yl-1H-imidazol-2-yl)benzamide co-treated with FGF2 protein] results in decreased expression of SPATS2L protein (PMID 37664457)
- [LDN 193189 co-treated with 4-(5-benzo(1,3)dioxol-5-yl-4-pyridin-2-yl-1H-imidazol-2-yl)benzamide co-treated with FGF2 protein] results in decreased expression of SPINT1 protein (PMID 37664457)
- [LDN 193189 co-treated with 4-(5-benzo(1,3)dioxol-5-yl-4-pyridin-2-yl-1H-imidazol-2-yl)benzamide co-treated with FGF2 protein] results in decreased expression of SPTAN1 protein (PMID 37664457)
- [LDN 193189 co-treated with 4-(5-benzo(1,3)dioxol-5-yl-4-pyridin-2-yl-1H-imidazol-2-yl)benzamide co-treated with FGF2 protein] results in decreased expression of SPTBN1 protein (PMID 37664457)
- [LDN 193189 co-treated with 4-(5-benzo(1,3)dioxol-5-yl-4-pyridin-2-yl-1H-imidazol-2-yl)benzamide co-treated with FGF2 protein] results in decreased expression of SSR1 protein (PMID 37664457)
- [LDN 193189 co-treated with 4-(5-benzo(1,3)dioxol-5-yl-4-pyridin-2-yl-1H-imidazol-2-yl)benzamide co-treated with FGF2 protein] results in decreased expression of SSR4 protein (PMID 37664457)
- [LDN 193189 co-treated with 4-(5-benzo(1,3)dioxol-5-yl-4-pyridin-2-yl-1H-imidazol-2-yl)benzamide co-treated with FGF2 protein] results in decreased expression of STAT3 protein (PMID 37664457)
- [LDN 193189 co-treated with 4-(5-benzo(1,3)dioxol-5-yl-4-pyridin-2-yl-1H-imidazol-2-yl)benzamide co-treated with FGF2 protein] results in decreased expression of STAU1 protein (PMID 37664457)
- [LDN 193189 co-treated with 4-(5-benzo(1,3)dioxol-5-yl-4-pyridin-2-yl-1H-imidazol-2-yl)benzamide co-treated with FGF2 protein] results in decreased expression of STK26 protein (PMID 37664457)
- [LDN 193189 co-treated with 4-(5-benzo(1,3)dioxol-5-yl-4-pyridin-2-yl-1H-imidazol-2-yl)benzamide co-treated with FGF2 protein] results in decreased expression of TACC3 protein (PMID 37664457)
- [LDN 193189 co-treated with 4-(5-benzo(1,3)dioxol-5-yl-4-pyridin-2-yl-1H-imidazol-2-yl)benzamide co-treated with FGF2 protein] results in decreased expression of TAGLN2 protein (PMID 37664457)
